Fluoroacetates
Rattus norvegicus, Comparative Toxicogenomics Database, MeSH D005463

Interactions in context:
- Fluoroacetates inhibits the reaction [NPPC protein results in increased abundance of Cyclic GMP] (PMID 17629948)
